Protoheme biosynthesis in Streptococcus pneumoniae serotype 4 (strain ATCC BAA-334 / TIGR4)

Class: Porphyrin-containing compound metabolism

Member: Coproporphyrin III ferrochelatase, gene cpfC (SP_1009), UniProt Q97R30, EC 4.99.1.9
  coproporphyrin III + Fe(2+) => Fe-coproporphyrin III + 2 H(+) [RHEA:49572]
  Location: Cytoplasm
  Function: Involved in coproporphyrin-dependent heme b biosynthesis. Catalyzes the insertion of ferrous iron into coproporphyrin III to form Fe-coproporphyrin III.
  Evidence for the pathway: by sequence model
